MNXR122536: RXN-8898.c

Reaction: alliin = 2-aminoprop-2-enoate + allylsulfenate
Mass and charge balanced.
Compounds:
- alliin (MNXM10635; chebi:132987), C6H11NO3S, charge 0, SMILES C=CC[S@](=O)C[C@H]([NH3+])C(=O)[O-]
- 2-aminoprop-2-enoate (MNXM734499; chebi:76565), C3H5NO2, charge 0, SMILES C=C([NH3+])C(=O)[O-]
- allylsulfenate (MNXM8279; chebi:138314), C3H6OS, charge 0, SMILES C=CCSO
EC numbers: 4.4.1.4 (alliin lyase)

The same reaction in each source database:
- MetaCyc RXN-8898: alliin => allylsulfenate + 2-aminoprop-2-enoate
- Rhea 54688: alliin = allylsulfenate + 2-aminoprop-2-enoate
- ModelSEED rxn25219 (RXN-8898.c): Alliin = Dehydroalanine + allylsulfenate
